# Phosphoglycerate kinase (gene PGK2, UniProt Q32KN6, BMDBP01168)

Organism: Bos taurus
Type: enzyme
General function: Carbohydrate transport and metabolism

## Associated metabolites
3-Phosphoglyceric acid; ADP

## Pathways
Carbohydrate degradation; Glycolysis (SMP0087222); Pyruvate from D-glyceraldehyde 3-phosphate: step 2/5